Kinetic measurements of one enzymatic reaction
Escherichia coli: 2-hydroxy-3-oxopropionate reductase (EC 1.1.1.60), glxR (P77161). Source: Novel beta -hydroxyacid dehydrogenases in Escherichia coli and Haemophilus influenzae (PMID 10978349).
  forward direction; recombinant; 30 °C; concentration(NAD+) 0.0001 M, concentration(unknown compound) 0.001 to 0.01 mg/ml, Km(L-Glycerate) 0.0042 ± 0.0003 M, Vmax 0.0001833 ± 2.5e-05 mol s^-1 g^-1

Reaction: NAD+ + L-Glycerate <-> NADH + H+ + 2-Hydroxy-3-oxopropanoate (SABIO-RK)